One subsystem of OptFlux repository model iTZ479, a genome-scale metabolic model of Thermotoga maritima MSB8: 2 reactions and 1 gene.

1. mannitol dehydrogenase (fructose), EC 1.1.1.11, 1.1.1.67
   D-Mannitol + NAD+ => D-Fructose + H+ + NADH  (cytoplasm)

2. mannitol dehydrogenase, EC 1.1.1.255
   D-Mannitol + NAD+ <=> H+ + D-Mannose + NADH  (cytoplasm)
   Genes: TM_0298

Subsystem: Mannitol Metabolism